Narcobarbital
KEGG compound C17722

[Properties]
Formula: C11H15BrN2O3
Exact mass: 302.0266
Mol weight: 303.15

[Classification]
Anatomical Therapeutic Chemical (ATC) classification > N NERVOUS SYSTEM > N01 ANESTHETICS > N01A ANESTHETICS, GENERAL > N01AG Barbiturates in combination with other drugs > N01AG01 Narcobarbital

[Comment]
ATC code: N01AG01

[Cross-references]
CAS: 125-55-3
PubChem: 96024052
NIKKAJI: J5.376G
